MNXR142542: Manganese oxide reductase

Reaction: MnO2 (MNXM12197) [side 1] + methymenaquinol 7 (MNXM1843) [side 2] = methylmenaquinone 7 (MNXM1755) [side 2] + Mn(2+) (MNXM2255) [side 1] + 2 H2O (WATER) [side 1]
Not balanced or not checked. Transport between compartments.
Compounds:
- MnO2 (MNXM12197; chebi:136511), MnO2, charge 0, SMILES O=[Mn]=O
- methymenaquinol 7 (MNXM1843; seedM:cpd17026)
- methylmenaquinone 7 (MNXM1755; seedM:cpd17027)
- Mn(2+) (MNXM2255; chebi:29035), Mn, charge 2, SMILES [Mn+2]
- H2O (WATER; mnx:WATER), H2O, charge 0, SMILES [H]O[H]

The same reaction in each source database:
- ModelSEED rxn13724 (Manganese oxide reductase; MN or 2): 2 H+ [inside] + methymenaquinol 7 [outside] + Manganese(IV) oxide [inside] = 2 H2O [inside] + Mn2+ [inside] + methylmenaquinone 7 [outside]
